Pathway figure: Hepatic Manifestations of Mendelian Disorders of Cholesterol Biosynthesis and Cellular Metabolism
Paper: Hepatic Manifestations of Mendelian Disorders of Cholesterol Biosynthesis and Cellular Metabolism. Alanna Strong, et al. Clin Liver Dis (Hoboken). 2021 Dec;18(6):266-273. PMC8688899, F2

Caption: Cholesterol biosynthesis pathway. Enzyme names are notated in blue. Disease names are indicated in red. Multiple arrows denote multiple intermediate reactions. Pink square denotes endoplasmic reticulum; yellow square denotes the peroxisome.
